SynGO synapse annotation of Flrt2
GO-CAM causal activity model. Organism: Mus musculus.
Rationale: Figure 5: confocal imaging of immunofluorescence labeling for FLRT2, vGLUT1 and PSD-95 (DLG4) in mouse hippocampal neurons showed partial co-localization with both the presynaptic (vGLUT1; 30.6%) and postsynaptic (PSD95; 15.7%) markers. Based on the known transmembrane topology of this protein, "integral component of ... membrane" term was selected.. Experimental description: Results, Figure 5 legend: "Synaptic localization of FLRT2 in the CA1 of adult mice." antibody: goat anti-FLRT2 (1:350; R&D Systems, Minneapolis, MN, United States)
Gene products: Flrt2

Annotated activities:
1. activity of Flrt2 [PMID 34744626]
   occurs in: presynaptic membrane (part of glutamatergic synapse (part of hippocampal formation)) [PMID 34744626]